gnb1b (ZFIN:ZDB-GENE-040426-2855)
Organism: Danio rerio
Type: Gene Ontology causal activity model

Annotated activities:
- gnb1b acts causally upstream of or within posterior lateral line neuromast primordium migration [genetic interaction: PMID 24201188]
- gnb1b acts causally upstream of or within positive regulation of neutrophil migration [genetic interaction: PMID 28554852]
- gnb1b has protein binding [physical interaction: PMID 20143133]